MNXR138026: 1-octadec-11-enoyl-sn-glycerol 3-phosphate O-acyltransferase ((11Z)-C18:1) (CoA substrate)

Reaction: 1-(11Z)-octadecenoyl,2-(11Z)-octadecenoyl-sn-glycerol 3-phosphate (MNXM145833) + CoA (MNXM727276) = (11Z)-octadecenoyl-coa (MNXM728523) + 1-(11E-octadecenoyl)-sn-glycero-3-phosphate (MNXM732145)
Not balanced or not checked.
Compounds:
- 1-(11Z)-octadecenoyl,2-(11Z)-octadecenoyl-sn-glycerol 3-phosphate (MNXM145833; biggM:pa18111Z18111Z)
- CoA (MNXM727276; chebi:57287), C21H32N7O16P3S, charge -4, SMILES CC(C)(COP(=O)([O-])OP(=O)([O-])OC[C@H]1O[C@@H](N2C=NC3=C2N=CN=C3N)[C@H](O)[C@@H]1OP(=O)([O-])[O-])[C@@H](O)C(=O)NCCC(=O)NCCS
- (11Z)-octadecenoyl-coa (MNXM728523; biggM:ocdcecoa)
- 1-(11E-octadecenoyl)-sn-glycero-3-phosphate (MNXM732145; slm:000020617), C21H39O7P, charge -2, SMILES CCCCCC/C=C/CCCCCCCCCC(=O)OC[C@@H](O)COP(=O)([O-])[O-]

The same reaction in each source database:
- BiGG AGPATCOA18111Z18111Z (1-octadec-11-enoyl-sn-glycerol 3-phosphate O-acyltransferase ((11Z)-C18:1) (CoA substrate)): Coenzyme A + 1-(11Z)-octadecenoyl,2-(11Z)-octadecenoyl-sn-glycerol 3-phosphate = 1-octadec-11-enoyl-sn-glycerol 3-phosphate + (11Z)-octadecenoyl-coa
